Curated chemical-gene interactions, Comparative Toxicogenomics Database
Organism: Rattus norvegicus

Interactions in context:
- the compound inhibits the reaction [Thiazoles analog results in decreased activity of SLC1A5 protein] (PMID 23010140)
- the compound inhibits the reaction [Mercuric Chloride results in decreased transport of SLC22A5 protein] (PMID 22900493)
- the compound inhibits the reaction [Methylmercury Compounds results in decreased transport of SLC22A5 protein] (PMID 22900493)
- the compound inhibits the reaction [Omeprazole inhibits the reaction [SLC22A5 protein results in increased transport of Carnitine]] (PMID 19041296)
- the compound inhibits the reaction [Hydrogen Peroxide results in decreased activity of SLC25A20 protein] (PMID 23402788)

Compound: Dithioerythritol (MeSH D004226)
